HMGA2-AS1 (Homo sapiens): relations recorded in Comparative Toxicogenomics Database

HMGA2-AS1 is affected by gold molecular entity [PMID 34973136].